Curated chemical-gene interactions, Comparative Toxicogenomics Database
Organism: Rattus norvegicus

The compound affects the expression of mRNA:
- Aadat, ABCB1, Aldh1a1, ALDH1A4, Apoa4, Bhmt, Cdkn2c, Ces2, Cmtm6, Cpped1, Crem, Cyp2a1, Cyp2b15, Cyp3a23-3a1, Cyp4f1, Dcaf8, Eif4b, Ephx1, Erp29, Gckr, Gls2, Got2, Grb14, Hal, Hmgb2, Il33, Lox, Macroh2a1, Manba, Mlx, Mrps18b, Msmo1, Nrep, Oaf, Pc, Pecr, Por, Rbl2, RT1-S3, Sh3gl3, Slc6a6, Slco1a4, St13, Stbd1, Stmn1, Sult2a6, Tex261, Timm10b, Uba52, Ugt1a1, Ugt2a1, Ugt2b1 (PMID 18355885)
- Maoa (PMID 21820738)

The compound results in increased expression of mRNA:
- Ankrd1, Arg1, Atf3, C1qa, C1qc, Cacna2d1, Cd74, Csrp3, Ecel1, Flrt3, Gadd45a, Gal, Mmp16, Npy, Rasd1, Reg3b, RT1-Da, RT1-Db1, Sema6a, Smagp, Sox11, Sprr1a, Stac2, Stmn4, Tgm1 (PMID 22341215)
- Chat, Drd3, Gabra1, Gabra2, Gabra4, Gabrb3, Npy5r (PMID 21820738)
- Cyp2b1, Cyp2b2, Cyp3a23-3a1 (PMID 10945841)
- Casp3 (PMID 19815060)
- Drd1 (PMID 16499906)
- Gfap (PMID 22954530)
- Nr3c2 (PMID 12393271)
- Sod1 (PMID 10721683)

The compound results in decreased expression of mRNA:
- Abcd2, Ano3, Casr, Chrna3, Cpne4, Cst12, Gabra1, Grik1, Hoxd1, Hpse, Hs3st2, Htr1d, Itgb6, Kcna4, Kcns1, Kcns3, Nmb, Nog, Ntng1, Patj, Plcd4, Plpp4, Rnf112, Scn11a, Sorl1 (PMID 22341215)
- Abat, Ache, Chrnb2, Nmur1, Prokr1, Sstr1 (PMID 21820738)
- Abcb11, Abcg5, Abcg8, Slco1a1 (PMID 27765674)

The compound results in decreased activity of protein:
- Dnmt1 (PMID 19924110)
- Kcnn2 (PMID 10915830)

The compound results in increased activity of protein:
- Casp3 (PMID 16717317)

The compound results in increased expression of protein:
- Htr1a (PMID 1589591)

Interactions in context:
- the compound inhibits the reaction [1-Methyl-4-phenylpyridinium results in increased expression of BAX protein] (PMID 19135049)
- the compound inhibits the reaction [1-Methyl-4-phenylpyridinium results in decreased expression of BCL2 protein] (PMID 19135049)
- the compound inhibits the reaction [1-Methyl-4-phenylpyridinium results in increased activity of CASP3 protein] (PMID 19135049)
- the compound inhibits the reaction [[Capsaicin results in increased activity of TRPV1 protein] which results in increased uptake of Calcium] (PMID 23264033)

Effects on cell and tissue processes:
- the compound inhibits the reaction [1-Methyl-4-phenylpyridinium results in increased apoptotic DNA fragmentation], in PC12 Cells (PMID 19135049)
- the compound results in increased apoptotic process, in Ganglia, Spinal, Neurons, Cells, Cultured (PMID 16717317)
- the compound inhibits the reaction [1-Methyl-4-phenylpyridinium results in increased cell death], in PC12 Cells (PMID 19135049)
- the compound inhibits the reaction [Rotenone results in increased cell death], in PC12 Cells (PMID 19135049)
- the compound results in increased detection of oxidative stress, in Liver (PMID 24486436)
- the compound results in increased negative regulation of neuronal action potential, in Cerebral Cortex, Neurons, Cells, Cultured (PMID 29596924)
- the compound results in decreased regulation of blood pressure, in Cardiovascular System (PMID 12126183)
- the compound results in decreased regulation of heart rate, in Cardiovascular System (PMID 12126183)
- the compound results in decreased regulation of mitochondrial membrane potential, in Ganglia, Spinal, Neurons, Cells, Cultured (PMID 16717317)
- the compound affects regulation of phospholipid biosynthetic process, in Hepatocytes (PMID 26763403)
- the compound inhibits the reaction [1-Methyl-4-phenylpyridinium results in increased response to oxidative stress], in PC12 Cells (PMID 19135049)

Compound: Amitriptyline (MeSH D000639)
